EC 4.1.99.17: phosphomethylpyrimidine synthase (BRENDA) (part 2 of 2)
Reaction: 5-amino-1-(5-phospho-D-ribosyl)imidazole + S-adenosyl-L-methionine = 4-amino-2-methyl-5-(phosphooxymethyl)pyrimidine + 5'-deoxyadenosine + L-methionine + formate + CO

Cloning:
- expression in Escherichia coli; Salmonella enterica subsp. enterica serovar Typhimurium, Caulobacter vibrioides [Martinez-Gomez 2008, Chatterjee 2008]
- gene thiC, archaeal ThiC is encoded by leaderless transcripts, ruling out a riboswitch mechanism. Instead, transcription factor ThiR, that harbors an N-terminal helix-turn-helix (HTH) DNA binding domain and C-terminal ThiN (TMP synthase) domain, is identified. In the presence of thiamine, ThiR represses the expression of thiC by a DNA operator sequence that is conserved across archaeal phyla. Sequence comparisons and genetic organization analysis; Haloferax volcanii [Hwang 2017]
- gene thiC, expression of His-tagged wild-type and mutant enzymes in Escherichia coli strain BL21AI, which also expresses Azotobacter vinelandii [Fe-S] cluster loading genes (iscSUA, hscBA, fdx, orf3, ndK); Salmonella enterica [Palmer 2012]
- gene thiC, overexpression of His6-tagged enzyme from vector pET-28b(+) in a Azotobacter vinelandii strain overexpressing [Fe-S] cluster-loading genes from plasmid pDB1282; Salmonella enterica [Palmer 2013]
- gene thiC, recombinant expression of His-tagged N-terminally truncated mutant DELTAN71-AtTHIC in Escherichia coli strain BL21(DE3); Arabidopsis thaliana [Coquille 2013]
- gene YFL058w, recombinant expression of GST-tagged enzyme mutant in Salmonella enterica strain LT2, one mechanism to allow Thi5p function in Salmonella enterica is by remodeling the metabolic network associated with the sugar phosphate stress response regulator, transcription factor SgrR (formerly YabN), integration between the sugar-phosphate stress response regulator and Thi5p activity in Salmonella enterica. SgrR belongs to a distinct class of transcription regulators (COG4533) and has a predicted N-terminal DNA-binding domain and C-terminal solute-binding domain, expression from the sgrS promoter (sgrSp) is used as a reporter of SgrR activity. Thi5p must be activated in order to function in Salmonella enterica, possibly by phosphorylation or another posttranslational modification; Saccharomyces cerevisiae [Palmer 2015]
- heterologous expression of AtTHIC can functionally complement the thiC knock-out mutant of Escherichia coli; Arabidopsis thaliana [Kong 2008]
- LeThiC under the control of the cauliflower mosaic virus 35S promoter is introduced into the tl mutant by Agrobacterium tumefaciens-mediated transformation. Expression of the wild-type LeThiC gene in the tl mutant is able to complement the mutant to wild type; Solanum lycopersicum [Zhao 2011]
- overexpression in Escherichia coli; Escherichia coli [Lawhorn 2004]

Purification:
- recombinant His-tagged N-terminally truncated mutant DELTAN71-AtTHIC from Escherichia coli strain BL21(DE3) by nickel affinity chromatography; Arabidopsis thaliana [Coquille 2013]
- recombinant His-tagged wild-type and mutant enzymes from Escherichia coli strain BL21AI by nickel affinity chromatography and gel filtration; Salmonella enterica [Palmer 2012]
- recombinant His6-tagged enzyme from Azotobacter vinelandii, the [4Fe-4S] cluster is reconstituted in vitro prior to freezing of the enzyme at -80°C; Salmonella enterica [Palmer 2013]

Names used:
- 2-methyl-4-amino-5-hydroxymethylpyrimidine phosphate synthase; Saccharomyces cerevisiae, Haloferax volcanii [Palmer 2015, Hwang 2017]
- 4-amino-5-hydroxymethyl-2-methylpyrimidine phosphate synthase; Caulobacter vibrioides, Salmonella enterica [Chatterjee 2008, Palmer 2013]
- AtTHIC; Arabidopsis thaliana [Kong 2008]
- HMP phosphate synthase; Haloferax volcanii [Hwang 2017]
- HMP-P synthase; Caulobacter vibrioides, Salmonella enterica, Arabidopsis thaliana, Saccharomyces cerevisiae, Haloferax volcanii, Salmonella enterica subsp. enterica [Chatterjee 2008, Palmer 2012, Zhang 2011, Palmer 2013, Coquille 2013, Palmer 2015, Hwang 2017, Ernst 2018]
- LeThiC; Solanum lycopersicum [Zhao 2011]
- Thi5p; Saccharomyces cerevisiae [Palmer 2015]
- thiC; Salmonella enterica subsp. enterica serovar Typhimurium, Caulobacter vibrioides, Escherichia coli, Arabidopsis thaliana, Salmonella enterica, Haloferax volcanii, Salmonella enterica subsp. enterica [Martinez-Gomez 2009, Chatterjee 2008, Lawhorn 2004, Raschke 2007, Palmer 2012, Zhang 2011, Palmer 2013, Coquille 2013, Hwang 2017, Ernst 2018]

References:
[Martinez-Gomez 2008] Martinez-Gomez, N.C.; Downs, D.M. ThiC is an [Fe-S] cluster protein that requires AdoMet to generate the 4-amino-5-hydroxymethyl-2-methylpyrimidine moiety in thiamin synthesis (2008), Biochemistry, 47, 9054-9056.
[Martinez-Gomez 2009] Martinez-Gomez, N.C.; Poyner, R.R.; Mansoorabadi, S.O.; Reed, G.H.; Downs, D.M. Reaction of AdoMet with ThiC generates a backbone free radical (2009), Biochemistry, 48, 217-219.
[Kong 2008] Kong, D.; Zhu, Y.; Wu, H.; Cheng, X.; Liang, H.; Ling, H.Q. AtTHIC, a gene involved in thiamine biosynthesis in Arabidopsis thaliana (2008), Cell Res., 18, 566-576.
[Chatterjee 2008] Chatterjee, A.; Li, Y.; Zhang, Y.; Grove, T.L.; Lee, M.; Krebs, C.; Booker, S.J.; Begley, T.P.; Ealick, S.E. Reconstitution of ThiC in thiamine pyrimidine biosynthesis expands the radical SAM superfamily (2008), Nat. Chem. Biol., 4, 758-765.
[Lawhorn 2004] Lawhorn, B.G.; Mehl, R.A.; Begley, T.P. Biosynthesis of the thiamin pyrimidine: the reconstitution of a remarkable rearrangement reaction (2004), Org. Biomol. Chem., 2, 2538-2546.
[Zhao 2011] Zhao, W.; Cheng, X.; Huang, Z.; Fan, H.; Wu, H., Ling, H.Q. Tomato LeTHIC is an Fe-requiring HMP-P synthase involved in thiamine synthesis and regulated by multiple factors (2011), Plant Cell Physiol., 52, 967-982.
[Raschke 2007] Raschke, M.; Bürkle, L.; Müller, N.; Nunes-Nesi, A.; Fernie, A.R.; Arigoni, D.; Amrhein, N.; Fitzpatrick, T.B. Vitamin B1 biosynthesis in plants requires the essential iron sulfur cluster protein, THIC (2007), Proc. Natl. Acad. Sci. USA, 104, 19637-19642.
[Palmer 2012] Palmer, L.D.; Dougherty, M.J.; Downs, D.M. Analysis of ThiC variants in the context of the metabolic network of Salmonella enterica (2012), J. Bacteriol., 194, 6088-6095.
[Zhang 2011] Zhang, Q.; Liu, W. Complex biotransformations catalyzed by radical S-adenosylmethionine enzymes (2011), J. Biol. Chem., 286, 30245-30252.
[Palmer 2013] Palmer, L.D.; Downs, D.M. The thiamine biosynthetic enzyme ThiC catalyzes multiple turnovers and is inhibited by S-adenosylmethionine (AdoMet) metabolites (2013), J. Biol. Chem., 288, 30693-30699.
[Coquille 2013] Coquille, S.; Roux, C.; Mehta, A.; Begley, T.P.; Fitzpatrick, T.B.; Thore, S. High-resolution crystal structure of the eukaryotic HMP-P synthase (THIC) from Arabidopsis thaliana (2013), J. Struct. Biol., 184, 438-444.
[Palmer 2015] Palmer, L.D.; Paxhia, M.D.; Downs, D.M. Induction of the sugar-phosphate stress response allows Saccharomyces cerevisiae 2-methyl-4-amino-5-hydroxymethylpyrimidine phosphate synthase to function in Salmonella enterica (2015), J. Bacteriol., 197, 3554-3562 .
[Hwang 2017] Hwang, S.; Cordova, B.; Abdo, M.; Pfeiffer, F.; Maupin-Furlow, J.-A. ThiN as a versatile domain of transcriptional repressors and catalytic enzymes of thiamine biosynthesis (2017), J. Bacteriol., 199, pii: e00810-16 .
[Ernst 2018] Ernst, D.C.; Borchert, A.J.; Downs, D.M. Perturbation of the metabolic network in Salmonella enterica reveals cross-talk between coenzyme A and thiamine pathways (2018), PLoS ONE, 13, e0197703 .